enabled by KDM1A Hsap PMID:26334721
Organism: Homo sapiens, Mus musculus
Type: Gene Ontology causal activity model
Gene products: KDM1A, Kdm8, TP53

Activities:
1. p53 binding, enabled by KDM1A [PMID 26334721]
   input: TP53 [PMID 26334721]
2. protein binding, enabled by TP53 [PMID 26334721]
   input: KDM1A [PMID 26334721]
3. protein binding, enabled by TP53 [PMID 26334721]
   input: Kdm8 [PMID 26334721]
4. DNA-binding transcription factor activity, enabled by TP53 [PMID 26334721]
5. chromatin binding, enabled by TP53 [PMID 26334721]